MNXR206564: reaction in the MetaNetX namespace

Reaction: adenosine 3',5'-bisphosphate (MNXM1103458) + Lactosylceramide sulfate (MNXM1581293) = 3'-phosphoadenylyl sulfate (MNXM1104555) + beta-GalCer (MNXM1508560)
Not balanced or not checked.
Compounds:
- adenosine 3',5'-bisphosphate (MNXM1103458; chebi:58343), C10H11N5O10P2, charge -4, SMILES NC1=NC=NC2=C1N=CN2[C@@H]1O[C@H](COP(=O)([O-])[O-])[C@@H](OP(=O)([O-])[O-])[C@H]1O
- Lactosylceramide sulfate (MNXM1581293; vmhM:C03405), C46H85NO17S, charge -2, SMILES CCCCCCCCC=CCCCCCCCC([O-])=NC(COC1OC(O)C(OC2OC(O)C(O)C(O)C2O)C(O)C1O)C(O)C=CCCCCCCCCCCCCC.O=S(=O)([O-])O
- 3'-phosphoadenylyl sulfate (MNXM1104555; chebi:58339), C10H11N5O13P2S, charge -4, SMILES NC1=NC=NC2=C1N=CN2[C@@H]1O[C@H](COP(=O)([O-])OS(=O)(=O)[O-])[C@@H](OP(=O)([O-])[O-])[C@H]1O
- beta-GalCer (MNXM1508560; hmdb:HMDB0249129), C48H93NO8, charge 0, SMILES CCCCCCCCCCCCCC=CC(O)C(COC1OC(CO)C(O)C(O)C1O)NC(=O)CCCCCCCCCCCCCCCCCCCCCCC

The same reaction in each source database:
- VMH RE2722G: galactosyl glucosyl ceramide + Phosphoadenosine phosphosulfate => adenosine 3,5-bismonophosphate(4-) + Lactosylceramide sulfate
